tebuconazole
Bos taurus, Comparative Toxicogenomics Database, MeSH C087114

Tebuconazole results in increased activity of protein:
- AHR (PMID 32764792)

Interactions in context:
- [tebuconazole results in increased activity of AHR protein] which results in increased activity of ABCG2 protein (PMID 32764792)
- [tebuconazole results in increased activity of AHR protein] which results in increased activity of CYP1A1 protein (PMID 32764792)
- [tebuconazole results in increased activity of AHR protein] which results in increased expression of CYP1A1 mRNA (PMID 32764792)
